PFKM (Homo sapiens): relations recorded in HumanCyc
The pairs below are inferred automatically from reactions and complexes. Any citations are for those, not for the pair itself.

PFKM catalyses a step that follows the step catalysed by GNPDA1 [PMID 2960695, 4241008, 6444721, 6451249, 7825568, 8117307 and 4 more]; GNPDA2 [PMID 2960695, 4241008, 6444721, 6451249, 7825568, 8117307 and 4 more]; MPI [PMID 4241008]; PFKFB1 [PMID 2960695, 4241008, 6444721, 6451249, 7574501, 7825568 and 10 more]; PFKFB2 [PMID 4241008, 11069105]; PFKFB3 [PMID 4241008, 17499765]; PFKFB4 [PMID 4241008, 8830046]; TALDO1 [PMID 2960695, 4241008, 6444721, 6451249, 7825568, 8117307 and 3 more]; TIGAR [PMID 2960695, 4241008, 6444721, 6451249, 7574501, 7825568 and 9 more]; TKT [PMID 2960695, 4241008, 6444721, 6451249, 7825568, 8117307 and 2 more]; TKTL1 [PMID 4241008]; TKTL2 [PMID 4241008].